Ccdc64: innate immunity interactions
Curated in InnateDB. Organism: Mus musculus.

- Stat4 interacts with Ccdc64 (transcriptional regulation; Ccdc64 dna). chromatin immunoprecipitation array, CD4-positive helper T cell, PMID 19710469